Protoporphyrin-IX biosynthesis in Neisseria meningitidis serogroup C

Class: Porphyrin-containing compound metabolism

Sub-pathway: 5-aminolevulinate from L-glutamyl-tRNA(Glu)
Step 1 of 2: Glutamyl-tRNA reductase, gene hemA, UniProt P0A0T8, EC 1.2.1.70
  (S)-4-amino-5-oxopentanoate + tRNA(Glu) + NADP(+) = L-glutamyl-tRNA(Glu) + NADPH + H(+) [RHEA:12344]
  Evidence for the pathway: by sequence model
